MNXR157736: Galactolipid galactosyltransferase(16:0/16:0)

Reaction: 1,2-Diacyl-sn-glycerol(14:0/16:0) + Digalactosyl-diacylglycerol(n-C16) = 1,2-Diacyl-3-O-galactosyl-sn-glycerol(14:0/16:0) + 1,2-Diacyl-3-beta-D-galactosyl-sn-glycerol (n-C16)
Not balanced or not checked.
Compounds:
- 1,2-Diacyl-sn-glycerol(14:0/16:0) (MNXM1091498; biggM:12dgr140160)
- Digalactosyl-diacylglycerol(n-C16) (MNXM147088; biggM:dgdg160)
- 1,2-Diacyl-3-O-galactosyl-sn-glycerol(14:0/16:0) (MNXM1093362; biggM:mgdg140160)
- 1,2-Diacyl-3-beta-D-galactosyl-sn-glycerol (n-C16) (MNXM146470; biggM:mgdg160)

The same reaction in each source database:
- BiGG GGGT_PALM_PALM_3_c (Galactolipid galactosyltransferase(16:0/16:0)): Digalactosyl-diacylglycerol(n-C16) + 1,2-Diacyl-sn-glycerol(14:0/16:0) = 1,2-Diacyl-3-beta-D-galactosyl-sn-glycerol (n-C16) + 1,2-Diacyl-3-O-galactosyl-sn-glycerol(14:0/16:0)
